galactitol degradation (MetaCyc pathway)

6 reactions in ModelSEED biochemistry, ordered through shared intermediates.

1. ATP + D-Tagatose 6-phosphate <=> ADP + H+ + D-Tagatose 1,6-biphosphate
  ATP:D-tagatose-6-phosphate 1-phosphotransferase, rxn02314; EC 2.7.1.11, 2.7.1.144, 2.7.1.56; dG'0 -4.7 +/- 0.7 kcal/mol (openTECR)
2. D-Tagatose 1,6-biphosphate <=> Glycerone-phosphate + Glyceraldehyde3-phosphate
  D-tagatose 1,6-bisphosphate D-glyceraldehyde-3-phosphate-lyase (glycerone-phosphate-forming), rxn00787; EC 4.1.2.40; dG'0 5.6 +/- 0.5 kcal/mol (openTECR)
3. D-Tagatose 6-phosphate <=> keto-D-tagatose 6-phosphate
  unnamed reaction, rxn42493; dG'0 1.1 +/- 0.2 kcal/mol (eQuilibrator)
4. NAD + Galactitol 1-phosphate <=> NADH + H+ + keto-D-tagatose 6-phosphate
  unnamed reaction, rxn40606; EC 1.1.1.251; dG'0 6.4 +/- 0.3 kcal/mol (eQuilibrator)
5. H+ [inside] + Dulcose [outside] + PTSH-PHOSPHORYLATED [inside] <=> Galactitol 1-phosphate [inside] + Protein-Histidines [inside]
  unnamed reaction, rxn44152; EC 2.7.1.200
6. NAD + Galactitol 1-phosphate <=> NADH + H+ + L-Tagatose 6-phosphate
  galactitol-1-phosphate:NAD+ oxidoreductase, rxn03489; EC 1.1.1.251; dG'0 0.1 +/- 1.7 kcal/mol (openTECR)

Classes: Sugar Alcohol Degradation; Sugar Derivative Degradation; Secondary Metabolite Degradation; Degradation/Utilization/Assimilation

Contained in: superpathway of hexitol degradation (bacteria)